Phospholipid and TG synthesis pathway
3D Growth of Cancer Cells Elicits Sensitivity to Kinase Inhibitors but Not Lipid Metabolism Modifiers. Dylan T. Jones, et al. Mol Cancer Ther. 2019 Feb;18(2):376-388. PMC6611711, Figure 6

Phospholipid and TG synthesis pathway. Phospholipids in cells can be synthesized via the CDP-DG and Kennedy pathway using PA and TG. Inhibitors against FASN and DGAT have an impact on both pathways. FASN inhibitor inhibits FA biosynthesis, whereas DGAT catalyzes the synthesis of TG from DG and Acyl-CoA. AGPAT, 1-acylglycerol-3-phosphate O-acyltransferase 1; CDS, cytidylyltransferase; CLS, Cardiolipin synthase; CPET, choline/ ethanolamine phophotransferase; CPT, choline phosphotransferase; GPAT1/3, glycerol-3-phosphate acyltransferase 1/3; PAP, phosphatidic acid phosphatase; PEMT, phosphatidylethanolamine N-methyltransferase; PGPS, phosphatidylglycerolphosphate synthase; PIS, phosphatidylinositol synthase; PSD1, phosphatidylserine decarboxylase; PSS, phosphatidylserine synthase.

Candidate Homo sapiens genes, from OCR of the figure and alias matching: FASN, TG, LPA, SMS, PEMT, PC, PGP, PSS
